Reaction: H2O + N-Acetyl-L-proline <-> L-Proline + Acetate (SABIO-RK)

Lactococcus lactis subsp. cremoris: aminoacylase (EC 3.5.1.14), Q9AH13. Source: Purification and characterisation of a lactococcal aminoacylase (PMID 12682714).
  H2O + N-Acetyl-L-proline => L-Proline + Acetate; rate law Michaelis-Menten; recombinant; pH 7, 30 °C; Vmax 0.002265 ± 0.0002 mol s^-1 g^-1, concentration(N-Acetyl-L-proline) 0.001 to 0.04 M, Km(N-Acetyl-L-proline) 0.005 ± 0.0004 M, concentration(unknown compound) 0.02 mg/ml